Possible Homo sapiens genes, matched automatically to the figure's text: MYD88, LPIN1, PMAIP1, TSPAN14, TLR2, TLR1, TLR6, TLR4

Caption: Model of H. pylori-induced miR-155 expression in macrophage immune cells. Red arrow represents the T4SS-mediated miR-155 regulatory pathway. Macrophages detect the LPS characteristic of H. pylori via TLR2 and TLR4 receptors involving the adaptor proteins MyD88 and Trif, thereby up-regulating miR-155. However, there is an additional T4SS-dependent induction of miR-155 that is independent of the CagA genome segment studied here. miR-155 expression results in the down-regulation of miR-155 target genes, which have a general antiapoptotic, or anti-cell death, function in macrophages during H. pylori infection.
Paper: Induction of microRNA-155 is TLR- and type IV secretion system-dependent in macrophages and inhibits DNA-damage induced apoptosis. Manuel Koch, et al. Proc Natl Acad Sci U S A. 2012 May 8;109(19):E1153-E1162. PMC3358876, Fig. 1
Pathway figure: H. pylori-induced miR-155 expression in macrophage immune cells
